Curated chemical-gene interactions, Comparative Toxicogenomics Database
Organism: Homo sapiens

The compound analog binds to protein:
- KRT1, KRT14, KRT16, KRT5, KRT6B, KRT9 (PMID 26070416)

Compound: phenyl isocyanate (MeSH C025319)
